Class: enzyme

Ligands:
- Approved drug: clofarabine (inhibitor, inhibition; pIC50 8.3; human; PMID 1707752)
- Approved drug: fludarabine (inhibitor, inhibition; pIC50 6.0; human; PMID 7048062)
- Approved drug: gemcitabine (inhibitor, inhibition; human; PMID 2233693)
- Approved drug: hydroxyurea (inhibitor, inhibition; pIC50 3.8; human; PMID 15670581)
- TAS1553 (inhibitor, binding; pKd 7.5; human; PMID 35681099)

Target: ribonucleotide reductase catalytic subunit M1
Family: Nucleoside synthesis and metabolism; Ribonucleoside-diphosphate reductases
Genes: human RRM1; mouse Rrm1; rat Rrm1